Organism: Thermococcus gammatolerans EJ3
Source: RegPrecise 3
Regulator type: Transcription factor
Size: 26 genes in 14 operons
Method: comparative genomics reconstruction; positions are relative to the first gene's start codon

Regulated operons:
- mutB_C. Site: GTGGACAAAAAATCCAA at -77 (score 5.1). Genes: mutB_C (TGAM_1931): B12 binding domain of Methylmalonyl-CoA mutase (EC 5.4.99.2).
- btuR. Site: TTGGAGGATTTATCCAT at -27 (score 5). Genes: btuR (TGAM_0096): Cob(I)alamin adenosyltransferase (EC 2.5.1.17).
- mmdA-mmdD-mmdC-mmdB. Site: GTGGACAAATTATCCAC at -98 (score 5.1). Genes: mmdA (TGAM_2026): Methylmalonyl-CoA decarboxylase, alpha chain (EC 4.1.1.41); mmdD (TGAM_2027): Methylmalonyl-CoA decarboxylase, gamma chain (EC 4.1.1.41); mmdC (TGAM_2028): Biotin carboxyl carrier protein of methylmalonyl-CoA decarboxylase; mmdB (TGAM_2029): Methylmalonyl-CoA decarboxylase, beta chain (EC 4.1.1.41).
- cbiP. Site: GTGGAGTTTTTATCCAG at -44 (score 4.9). Genes: cbiP (TGAM_0535): Cobyrinic acid ac-diamide synthase.
- btuF. Sites: TTGGACGTTATATCCAA at -65 (score 5); CTGGACAATTAATCCAG at -17 (score 5.4). Genes: btuF (TGAM_0480): Vitamin B12 ABC transporter, B12-binding component BtuF.
- TGAM_0542-TGAM_0541-TGAM_0540-cobZ-cobS. Site: ATGGATAAAAGCTCCAA at -41 (score 4.8). Genes: TGAM_0542: N-type ATP pyrophosphatase, putative; TGAM_0541: hypothetical protein; TGAM_0540: hypothetical protein; cobZ (TGAM_0539): Predicted alpha-ribazole-5'-phosphate phosphatase CobZ (EC 3.1.3.73); cobS (TGAM_0538): Cobalamin-5-phosphate synthase.
- TGAM_0543-cbiB-cobD. Site: TTGGAGCTTTTATCCAT at 0 (score 4.8). Genes: TGAM_0543: Uracil-DNA glycosylase superfamily protein; cbiB (TGAM_0544): Adenosylcobinamide-phosphate synthase; cobD (TGAM_0545): L-threonine 3-O-phosphate decarboxylase (EC 4.1.1.81).
- nrdD-nrdG. Site: TTGGATAATTTATCCAG at -17 (score 5.8). Genes: nrdD (TGAM_0161): Ribonucleotide reductase of class III (anaerobic), large subunit (EC 1.17.4.2); nrdG (TGAM_0160): Ribonucleotide reductase of class III (anaerobic), activating protein (EC 1.97.1.4).
- nrdJ. Site: ATGGACAAATTATCCGA at -187 (score 5.3). Genes: nrdJ (TGAM_0422): Ribonucleotide reductase of class II (coenzyme B12-dependent) (EC 1.17.4.1) @ intein-containing.
- btuC-btuD. Site: CTGGACAAAAACTCCAG at -20 (score 5). Genes: btuC (TGAM_2054): Vitamin B12 ABC transporter, permease component BtuC; btuD (TGAM_2053): Vitamin B12 ABC transporter, ATPase component BtuD.
- cobT. Site: CTGGATAAAAACTCCAC at -27 (score 4.9). Genes: cobT (TGAM_0534): Nicotinate-nucleotide--dimethylbenzimidazole phosphoribosyltransferase (EC 2.4.2.21).
- meaB-mceE. Site: TTGGATAATTTCTCCAG at -25 (score 5.5). Genes: meaB (TGAM_1930): GTP-dependent assembly of methylmalonyl-CoA mutase; mceE (TGAM_1929): Methylmalonyl-CoA epimerase (EC 5.1.99.1).
- mutB_N. Site: CTGGACTTTTTATCCAA at -87 (score 5.3). Genes: mutB_N (TGAM_1685): Methylmalonyl-CoA mutase (EC 5.4.99.2), alpha subunit, N-terminal.
- sucD. Site: ATGGATAAAATATCCAT at -67 (score 5.5). Genes: sucD (TGAM_0218): Archaeal succinyl-CoA ligase [ADP-forming] alpha chain (EC 6.2.1.5).

Regulon: CblR regulon
Biological process: Cobalamin biosynthesis
Regulog: CblR - Thermococcales
